Organism: Homo sapiens

Complexes listed under this subunit:
- [this subunit] x2 [PDB; PDB:1l9m, PDB:1nud, PDB:8rmx, PDB:8rmy, PDB:1l9n, PDB:1nug]

Subunit: TGM3